carbamoyl-phosphate:L-lysine carbamoyltransferase
KEGG reaction R01396

Equation
Carbamoyl phosphate + L-Lysine <=> Orthophosphate + L-Homocitrulline

Compounds
  Orthophosphate (C00009, H3PO4)
  L-Lysine (C00047, C6H14N2O2)
  Carbamoyl phosphate (C00169, CH4NO5P)
  L-Homocitrulline (C02427, C7H15N3O3)

Substrate-product pairs
  L-Lysine / L-Homocitrulline (RC00096)

Enzymes
  lysine carbamoyltransferase (EC 2.1.3.8)

Cross-references
  RHEA: 17124
